Schematic illustration of one-carbon metabolism pathway
B-vitamin Intake, One-carbon Metabolism and Survival among a Population-based Study of Women with Breast Cancer. Xinran Xu, et al. Cancer Epidemiol Biomarkers Prev. ;17(8):2109-2116. PMC2673236, F1

Schematic illustration of one-carbon metabolism pathway. Key genes involved in one-carbon metabolism include methylenetetrahydrofolate reductase (MTHFR), thymidylate synthase (TYMS), methionine synthase (MTR), methionine synthase reductase (MTRR), cytosol serine hydroxymethyltransferase (cSHMT), dihydrofolate reductase (DHFR), and betaine-homocysteine methyltransferase (BHMT). Reduced folate carrier (RFC1) and human folate receptor (hFR) transport the dietary polyglutamyl folate (the predominant form of folate in diet) in intestinal absorption. B vitamins are co-factors of one-carbon enzymes as shown. Chemotherapy drugs 5-fluorouracil (5-FU) targets TYMS and methotrexate targets DHFR to block DNA synthesis. Hcy, homocysteine; SAM, S-adenosylmethionine; SAH, adenosylhomocysteine; THF, tetrahydrofolate; DHF, dihydrofolate; dUMP, deoxyuridine monophosphate; dUTP, deoxythymidine monophosphate.

Possible Homo sapiens genes, matched automatically to the figure's text: MTRR, MTR, BHMT, MTHFR
